SEED subsystem: YrdC-YciO-Sua5 protein family

This subsystem has been originally encoded by Dr. El Yacoubi, whose contribution to the SEED database we gratefully acknowledge.

Plant-Prokaryote project SUMMARY for YrdC-Sua5 family (At5g60590 in Arabidopsis):

Using a combination of bioinformatic, genetic, structural and biochemical approaches, the universal protein family YrdC/Sua5 (COG0009) was shown to be involved in the biosynthesis of the N6-threonylcarbamoyl adenosine (t6A) – an anticodon-loop modification found at position 37 of tRNAs decoding ANN codons (El Yacoubi et al., 2009).

OBSERVATIONS/BACKGROUND:

N6-threonylcarbamoyl adenosine (t6A) is a universal modification found at position 37 of ANN decoding tRNAs, which imparts a unique structure to the anticodon loop enhancing its binding to ribosomes in vitro. Although considerable biochemical and biophysical information exists on the function of this hypermodified base (Elkins et al., 1974; Yarian et al., 2002; Durant et al., 2005), the t6A biosynthesis pathway has only been partially biochemically characterized and shown to be an ATP-dependent process requiring threonine and carbonate although none of the genes involved in its biosynthesis have been identified.

1.Analysis of all sequenced tRNAs (38) suggested that all organisms should have a t6A biosynthesis pathway.

2.The list of orthologous protein families shared between Gram(+) and Gram(-) organisms, including those with severely reduced genomes, yielded only 95 “universal” families, mostly related to translation (ribosomal protein, tRNA synthetases and tRNA modification).

3. From this list, the YrdC/Sua5 family (assigned to COG009) was the most probable candidate for an enzyme involved in t6A biosynthesis for the following reasons: (i) all organisms sequenced to date have a homolog of the YrdC/Sua5 proteins, some organisms, such as E. coli, have two representatives (YrdC and YciO), but most have only one; (ii) the YrdC domain is also found in the enzyme family HypF [involved in the maturation of the metal center of the Ni-Fe hydrogenase HypE] which catalyzes chemistries similar to the ones expected in t6A biosynthesis (Elkin et al., 1974); (iii) YrdC and YciO of E. coli were found to bind double-stranded RNA and tRNA (Teplova et al., 2000); (iv) Sua5 in yeast was proposed to be involved in translation (Na et al., 1992).

3. We performed LC–MS/MS analysis of yeast tRNA extracted from different yeast strains, which linked the disappearance of the t6A peak to the deletion of sua5 (El Yacoubi, et al., 2009).

4. Structural and biochemical analyses revealed that the E. coli YrdC protein binds ATP and preferentially binds RNA(Thr) lacking only the t6A modification (El Yacoubi, et al., 2009).

5. We also investigated the essentiality of this gene family in two biological systems, E. coli and yeast and proved that yrdC is essential in E. coli, whereas SUA5 is dispensable in yeast but results in severe growth phenotypes (El Yacoubi, et al., 2009).

6. However, specific biochemical function for the YrdC/Sua5 proteins (i.e. catalytic activity) aside from tRNA and ATP binding (El Yacoubi, et al., 2009) and ATPase activity (Agari et al., 2008), has not been determined. Were unable to show threonine binding by YrdC, under ATP binding conditions, nor incorporation of threonine in a tRNAThr transcript in the presence of YrdC. Further experimentation is needed to determine the role of YrdC in t6A biosynthesis.

7. Although iso-functional, the YrdC and Sua5 subfamilies are distinguished in this database based their domain structure: while both subfamilies contain the YrdC domain, only the Sua5 proteins carry an additional C-terminal Sua5 domain

* * * * * * * * * * * * * * * * * * * *

Plant-Prokaryote DOE project SUMMARY for YciO and YciV families (in Arabidopsis: At3g01920 and At2g13840 respectively)

Most organisms harbor only one member of the YrdC/Sua5 (COG009) protein family. Exceptions include plants and several bacteria that have two homologs. Expression of the second COG009 encoding gene of E. coli, yciO, failed to complement the t6A-minus phenotype of yeast strains lacking a functional SUA5 gene (El Yacoubi, et al., 2009). The two subfamilies can also be distinguished by sequence analysis, as residues K50 and R52 are strictly conserved in the YrdC/Sua5 subfamily but absent in YciO sequences. These residues are essential for YrdC/Sua5 function as shown by site directed mutagenesis and complementation experiments.

Therefore the YciO branch of COG009 is separated in this database from the YrdC and Sua5 subfamilies, as the results presented here suggest that function of the YciO subgroup of COG0009 is distinct from that of YrdC/Sua5 (El Yacoubi, et al., 2009). It is still unknown.

Protein family YciV appears to be involved in strong functional coupling with the YciO subfamily (as the corresponding genes appear to co-occur and co-localize in the majority of genomes where they are present). We predict that the YciO and YciV protein families are jointly involved in yet unknown modification of RNA or proteins

REFERENCES

1. El Yacoubi B, Lyons B, Cruz Y, Reddy R, Nordin B, Agnelli F, Williamson JR, Schimmel P, Swairjo MA, de Crécy-Lagard V. 2009. The universal YrdC/Sua5 family is required for the formation of threonylcarbamoyladenosine in tRNA. Nucleic Acids Res, 37(9):2894-909.

Agari Y, Sato S, Wakamatsu T, Bessho Y, Ebihara A, Yokoyama S, Kuramitsu S, Shinkai A. X-ray crystal structure of a hypothetical Sua5 protein from Sulfolobus tokodaii strain. Proteins (2008) 70:1108–1111

Durant PC, Bajji AC, Sundaram M, Kumar RK, Davis DR. Structural effects of hypermodified nucleosides in the Escherichia coli and human tRNALys anticodon loop: the effect of nucleosides s(2)U, mcm(5)U, mcm(5)s(2)U, mnm(5)s(2)U, t(6)A, and ms(2)t(6)A. Biochemistry (2005) 44:8078–8089.

Elkins BN, Keller EB. The enzymatic synthesis of N-(purin-6-ylcarbamoyl)threonine, an anticodon-adjacent base in transfer ribonucleic acid. Biochemistry (1974) 13:4622–4628

Na JG, Pinto I, Hampsey M. Isolation and characterization of SUA5, a novel gene required for normal growth in Saccharomyces cerevisiae. Genetics (1992) 131:791–801.

Teplova M, Tereshko V, Sanishvili R, Joachimiak A, Bushueva T, Anderson WF, Egli M. The structure of the yrdC gene product from Escherichia coli reveals a new fold and suggests a role in RNA binding. Protein Sci. (2000) 9:2557–2566.

Yarian C, Townsend H, Czestkowski W, Sochacka E, Malkiewicz AJ, Guenther R, Miskiewicz A, Agris PF. Accurate translation of the genetic code depends on tRNA modified nucleosides. J. Biol. Chem. (2002) 277:16391–16395

Plant-Prokaryote project SUMMARY for YgjD/Kae1 family (At2g45270, At4g22720 in Arabidopsis):

Based on a comparative genomic and structural analysis we predicted this family was involved in the biosynthesis of N6-threonylcarbamoyl adenosine, a universal modification found at position 37 of tRNAs decoding ANN codons (El Yacoubi et al., submitted). This was confirmed as a yeast mutant lacking Kae1 is devoid of t6A. The t6A-deletant strains were also used to reveal that t6A has a critical role in initiation codon restriction to AUG and in restricting frameshifiting at tandem ANN codons (El Yacoubi et al., submitted).

OBSERVATIONS/BACKGROUND:

The YgjD/Kae1 family (COG0533) has been on the top-ten list of universally conserved proteins of unknown function for over five years (Galperin & Koonin, 2004). It is essential in Escherichia coli, Bacillus subtilis, and several other bacteria where examined (Arigoni et al., 1998; Zalacain et al., 2003). It has been linked to DNA maintenance in bacteria and mitochondria and transcription regulation and telomere homeostasis in eukaryotes (Downey et al., 2006; Kisseleva-Romanova et al., 2006), but its actual function has never been found (Hecker et al., 2009). Early work on the Pasteurella haemolytica homolog has erroneously assigned this family the function of O-sialoglycoprotein peptidase (Abdullah et al., 1991; Abdullah et al., 1992). Furthermore, it became the founding member of the M22 class of proteases, aggravating this mistake. No other member of the protein family has this activity demonstrated, and even the Pasteurella protein expressed in E. coli lacks the activity.
In Archaea the YgjD proteins are often fused with p53-regulating protein kinase [PRPK (human) // YGR262c (yeast)]. The human protein is able to partially suppress the effects of a yeast mutation (the phenotype of which is abnormal budding). The yeast protein is able to phosphorylate human p53. For this reason the PRPK // YGR262c family is included in this SS

* * * * * * * * * * * * * * * *

Plant-Prokaryote project SUMMARY for YaeZ family (no eukaryotic homologs):

We also showed that YaeZ, a YgjD paralog (Nichols et al., 2006), is required for YgjD function in vivo in bacteria. Indeed the Bacillus subtilis ortholog of ygjD gene, ydiE, cannot complement the essentiality of the Escherichia coli ygjD gene in the absence of the B. subtilis yeaZ ortholog ydiC (El Yacoubi B. et al., submitted)

Similar to the YgjD family, YaeZ orthologs are also nearly universal among Bacteria, but missing from Eukarya and Archaea. YeaZ is essential in Escherichia coli K12 (Handford et al., 2009). Conditional expression strains for YaeZ, YgjD, and YjeE genes in EC show dramatic changes in cell ultrastructure (Handford et al., 2009). Repression of the expression of yeaZ results in cells with highly condensed nucleoids, while repression of yjeE and ygjD expression results in at least a proportion of very enlarged cells with an unusual peripheral distribution of DNA. The results of bacterial two-hybrid experiments show that YeaZ can interact with both YjeE and YgjD but that YgjD is the preferred interaction partner. The results of in vitro experiments indicate that YeaZ mediates the proteolysis of YgjD, suggesting that YeaZ and YjeE act as regulators to control the activity of this protein. Our results are consistent with these proteins forming a link between DNA metabolism and cell division (Handford et al., 2009)

REFERENCES:

1. El Yacoubi B. et al., 2010 submitted

Abdullah KM, Lo RY, Mellors A. 1991. Cloning, nucleotide sequence, and expression of the Pasteurella haemolytica A1 glycoprotease gene. J. Bacteriol. 173(18):5597-603. PMID: 1885539

Abdullah KM, Udoh EA, Shewen PE, Mellors A. 1992. A neutral glycoprotease of Pasteurella haemolytica A1 specifically cleaves O-sialoglycoproteins. Infect. Immun. 60(1):56-62. PMID: 1729196

Arigoni F, Talabot F, Peitsch M, Edgerton MD, Meldrum E, Allet E, Fish R, Jamotte T, Curchod ML, Loferer H. 1998. A genome-based approach for the identification of essential bacterial genes. Nat. Biotechnol. 16(9):851-6. PMID: 9743119

Downey,M., Houlsworth,R., Maringele,L., et al. (2006) A genome-wide screen identifies the evolutionarily conserved KEOPS complex as a telomere regulator. Cell, 124, 1155–1168.

Galperin,M.Y. and Koonin,E.V. (2004) ‘Conserved hypothetical’ proteins: prioritization of targets for experimental study. Nucleic Acids Res., 32, 5452–5463.

Handford JI, Ize B, Buchanan G, Butland GP, Greenblatt J, Emili A, Palmer T. 2009. Conserved network of proteins essential for bacterial viability. J Bacteriol, 191(15):4732-49

Hecker A, Leulliot N, Gadelle D, Graille M, Justome A, Dorlet P, Brochier C, Quevillon-Cheruel S, Le Cam E, van Tilbeurgh H, Forterre P. 2007. An archaeal orthologue of the universal protein Kae1 is an iron metalloprotein which exhibits atypical DNA-binding properties and apurinic-endonuclease activity in vitro. Nucleic Acids Res, 35(18):6042-51

Kisseleva-Romanova,E., Lopreiato,R., Baudin-Baillieu,A., Rousselle,J.C., Ilan,L., Hofmann,K., Namane,A., Mann,C. and Libri,D. (2006) Yeast homolog of a cancer-testis antigen defines a new transcription complex. EMBO J., 25, 3576–3585.

Nichols CE, Johnson C, Lockyer M, Charles IG, Lamb HK, Hawkins AR, Stammers DK. 2006. Structural characterization of Salmonella typhimurium YeaZ, an M22 O-sialoglycoprotein endopeptidase homolog. Proteins 64(1):111-23. PMID: 16617437

Zalacain M, Biswas S, Ingraham KA, Ambrad J, Bryant A, Chalker AF, Iordanescu S, Fan J, Fan F, Lunsford RD, O'Dwyer K, Palmer LM, So C, Sylvester D, Volker C, Warren P, McDevitt D, Brown JR, Holmes DJ, Burnham MK. 2003. A global approach to identify novel broad-spectrum antibacterial targets among proteins of unknown function. J. Mol. Microbiol. Biotechnol. 6(2):109-26. PMID: 15044829